Relations of Homo sapiens HMBOX1 in Comparative Toxicogenomics Database, through Pathway Commons
Gene-to-gene relations here were derived automatically, often by joining two papers through a shared chemical. They need not mean that one gene acts on the other.

HMBOX1 has its expression controlled by INS [PMID 28628672].
HMBOX1 has its state changed by AQP7 [PMID 11972053, 32406909]; AQP9 [PMID 11972053, 19341753, 32406909]; AS3MT [PMID 28537708, 32406909]; CTSL [PMID 23968587, 32406909]; GSTO1 [PMID 16930657, 32406909]; PNP [PMID 12928150, 19248796, 32406909]; SLCO1B1 [PMID 16479312, 32406909].
HMBOX1 is affected by 3-isobutyl-1-methyl-7H-xanthine [PMID 28628672]; 4,4'-sulfonyldiphenol [PMID 27685785]; CGP 52608 [PMID 28238834]; Copper [PMID 20971185]; FR900359 [PMID 37730182]; aflatoxin B1 [PMID 27153756]; aristolochic acid A [PMID 33212167]; arsenite(3-) [PMID 32406909]; benzo[a]pyrene [PMID 22300585, 27901495, 30453624]; bisphenol A [PMID 31601247]; bisphenol F [PMID 28628672]; butanal [PMID 26079696]; cadmium atom [PMID 35301059]; cisplatin [PMID 27594783]; cyclosporin A [PMID 20106945, 25562108, 27989131]; dexamethasone [PMID 28628672]; disodium selenite [PMID 24383545]; doxorubicin [PMID 29803840]; fulvestrant [PMID 31601247]; geraniol [PMID 27683099]; indometacin [PMID 28628672]; menadione [PMID 20044591]; pentanal [PMID 26079696]; silicon dioxide [PMID 25895662]; sodium arsenite [PMID 28595984, 29319823, 34032870].
HMBOX1 is affected by temozolomide [PMID 31758290]; titanium dioxide [PMID 34973136]; urethane [PMID 28818685]; valproic acid [PMID 23179753]; vorinostat [PMID 27188386].
HMBOX1 is in a complex with G3BP1; RORA.